ATRAID (chromosome 2 open reading frame 28)
Signalling relations curated in SPIKE. Organism: Homo sapiens.

- Interacts with: LPP (IP) [PMID 16169070]